Fuc-alpha1->4(GalNAc-alpha1->3(Fuc-alpha1->2)Gal-beta1->3)GlcNAc-beta1->3LacCer
KEGG compound C22480
Also called: Fuc-alpha1->4(GalNAc-alpha1->3(Fuc-alpha1->2)Gal-beta1->3)GlcNAc-beta1->3Gal-beta1->4Glc-beta1->1'Cer; ALeb glycolipid

## Properties
- Formula: C65H112N3O36R

## Pathways
- Glycosphingolipid biosynthesis - lacto and neolacto series (map00601)
- Metabolic pathways (map01100)

## Networks
- Blood group carbohydrate antigen biosynthesis (nt06035)

## Comment
- Same as: G00043

## Cross-references
- PubChem: 497619839
